MNXR200824: reaction in the MetaNetX namespace

Reaction: malonyl-CoA (MNXM1106093) + 4 H(+) (MNXM1) + L-pipecolate (MNXM684) + 2 NADPH (MNXM738702) = CO2 (MNXM13) + (8aS)-octahydroindolizin-1-one (MNXM5415) + 2 NADP(+) (MNXM5) + CoA (MNXM727276) + 2 H2O (WATER)
Mass and charge balanced.
Compounds:
- malonyl-CoA (MNXM1106093; chebi:57384), C24H33N7O19P3S, charge -5, SMILES CC(C)(COP(=O)([O-])OP(=O)([O-])OC[C@H]1O[C@@H](N2C=NC3=C2N=CN=C3N)[C@H](O)[C@@H]1OP(=O)([O-])[O-])[C@@H](O)C(=O)NCCC(=O)NCCSC(=O)CC(=O)[O-]
- H(+) (MNXM1; mnx:PROTON), H, charge 1, SMILES [H+]
- L-pipecolate (MNXM684; chebi:61185), C6H11NO2, charge 0, SMILES O=C([O-])[C@@H]1CCCC[NH2+]1
- NADPH (MNXM738702; chebi:57783), C21H26N7O17P3, charge -4, SMILES NC(=O)C1=CN([C@@H]2O[C@H](COP(=O)([O-])OP(=O)([O-])OC[C@H]3O[C@@H](N4C=NC5=C4N=CN=C5N)[C@H](OP(=O)([O-])[O-])[C@@H]3O)[C@@H](O)[C@H]2O)C=CC1
- CO2 (MNXM13; chebi:16526), CO2, charge 0, SMILES O=C=O
- (8aS)-octahydroindolizin-1-one (MNXM5415; chebi:167645), C8H14NO, charge 1, SMILES O=C1CC[NH+]2CCCC[C@@H]12
- NADP(+) (MNXM5; chebi:58349), C21H25N7O17P3, charge -3, SMILES NC(=O)C1=CC=C[N+]([C@@H]2O[C@H](COP(=O)([O-])OP(=O)([O-])OC[C@H]3O[C@@H](N4C=NC5=C4N=CN=C5N)[C@H](OP(=O)([O-])[O-])[C@@H]3O)[C@@H](O)[C@H]2O)=C1
- CoA (MNXM727276; chebi:57287), C21H32N7O16P3S, charge -4, SMILES CC(C)(COP(=O)([O-])OP(=O)([O-])OC[C@H]1O[C@@H](N2C=NC3=C2N=CN=C3N)[C@H](O)[C@@H]1OP(=O)([O-])[O-])[C@@H](O)C(=O)NCCC(=O)NCCS
- H2O (WATER; mnx:WATER), H2O, charge 0, SMILES [H]O[H]

The same reaction in each source database:
- Rhea 65392: L-pipecolate + malonyl-CoA + 2 NADPH + 4 H(+) = (8aS)-octahydroindolizin-1-one + CO2 + 2 NADP(+) + CoA + 2 H2O
